CDR1 AS
Homo sapiens, OmniPath curated lncRNA targets

Targets, direction not stated (1):
- AGO2 (argonaute RISC catalytic component 2): lncrnadb; PMID 23446346
